A KEGG ortholog group

Functional classification:
- KEGG Orthology (KO) > Brite Hierarchies > Protein families: genetic information processing > Chromosome and associated proteins
- KEGG Orthology (KO) > Brite Hierarchies > Protein families: signaling and cellular processes > Transporters
- Chromosome and associated proteins > Eukaryotic type > Centrosome formation and ciliogenesis proteins > USH complex and associated proteins
- Transporters > Solute carrier family (SLC) > SLC4: Bicarbonate transporter

Name of this ortholog: solute carrier family 4 (sodium bicarbonate cotransporter), member 7
KEGG ortholog K13858
Symbol: SLC4A7, NBC3

Genes in model organisms:
- Homo sapiens (human): SLC4A7
- Mus musculus (house mouse): Slc4a7
- Rattus norvegicus (rat): Slc4a7
- Danio rerio (zebrafish): slc4a7

Cross-references:
- GO: 0008510
- TC: 2.A.31.2.1

References:
- Aalkjaer C et al. Sodium coupled bicarbonate transporters in the kidney, an update. Acta Physiol Scand 181:505-12 (2004) doi:10.1111/j.1365-201X.2004.01324.x
- Parker MD and Boron WF. The divergence, actions, roles, and relatives of sodium-coupled bicarbonate transporters. Physiol Rev 93:803-959 (2013) doi:10.1152/physrev.00023.2012
